Tusamitamab (USAN/INN)
KEGG drug D12309

Properties
- Formula: C6432H9896N1696O2012S42
- Exact mass: 144431.2452
- Mol weight: 144520.35
- Type: Peptide Monoclonal antibody
- Sequence: (Heavy chain) EVQLQESGPG LVKPGGSLSL SCAASGFVFS SYDMSWVRQT PERGLEWVAY ISSGGGITYA PSTVKGRFTV SRDNAKNTLY LQMNSLTSED TAVYYCAAHY FGSSGPFAYW GQGTLVTVSS ASTKGPSVFP LAPSSKSTSG GTAALGCLVK DYFPEPVTVS WNSGALTSGV HTFPAVLQSS GLYSLSSVVT VPSSSLGTQT YICNVNHKPS NTKVDKKVEP KSCDKTHTCP PCPAPELLGG PSVFLFPPKP KDTLMISRTP EVTCVVVDVS HEDPEVKFNW YVDGVEVHNA KTKPREEQYN STYRVVSVLT VLHQDWLNGK EYKCKVSNKA LPAPIEKTIS KAKGQPREPQ VYTLPPSRDE LTKNQVSLTC LVKGFYPSDI AVEWESNGQP ENNYKTTPPV LDSDGSFFLY SKLTVDKSRW QQGNVFSCSV MHEALHNHYT QKSLSLSPG (Light chain) DIQMTQSPAS LSASVGDRVT ITCRASENIF SYLAWYQQKP GKSPKLLVYN TRTLAEGVPS RFSGSGSGTD FSLTISSLQP EDFATYYCQH HYGTPFTFGS GTKLEIKRTV AAPSVFIFPP SDEQLKSGTA SVVCLLNNFY PREAKVQWKV DNALQSGNSQ ESVTEQDSKD STYSLSSTLT LSKADYEKHK VYACEVTHQG LSSPVTKSFN RGEC (Disulfide bridge: H22-H96, H147, H203, H223-L214, H229-H'229, H232-H'232, H264-H324, H370-H428, H'22-H'96, H'147-H'203, H'223-L'214, H'264-H'324, H'370-H'428, L23-L88, L134-L194, L'23-L'88, L'134-L'194)

Efficacy
- Antineoplastic

Targets
- CEACAM5 (CD66e)

Classification
- Target-based classification of drugs > Cell surface molecules and ligands > Other cell surface molecules > CD molecules > CEACAM5 (CD66e)

Cross-references
- CAS: 2349294-95-5
- PubChem: 497620722
